MNXR97491: 2,5-diketo-D-gluconate reductase (NADPH)

Reaction: H(+) (MNXM1) + NADPH (MNXM738702) + 2,5-didehydro-D-gluconate (MNXM936) = NADP(+) (MNXM5) + 5-dehydro-D-gluconate (MNXM963)
Mass and charge balanced.
Compounds:
- H(+) (MNXM1; mnx:PROTON), H, charge 1, SMILES [H+]
- NADPH (MNXM738702; chebi:57783), C21H26N7O17P3, charge -4, SMILES NC(=O)C1=CN([C@@H]2O[C@H](COP(=O)([O-])OP(=O)([O-])OC[C@H]3O[C@@H](N4C=NC5=C4N=CN=C5N)[C@H](OP(=O)([O-])[O-])[C@@H]3O)[C@@H](O)[C@H]2O)C=CC1
- 2,5-didehydro-D-gluconate (MNXM936; chebi:11449), C6H7O7, charge -1, SMILES O=C([O-])C(=O)[C@@H](O)[C@H](O)C(=O)CO
- NADP(+) (MNXM5; chebi:58349), C21H25N7O17P3, charge -3, SMILES NC(=O)C1=CC=C[N+]([C@@H]2O[C@H](COP(=O)([O-])OP(=O)([O-])OC[C@H]3O[C@@H](N4C=NC5=C4N=CN=C5N)[C@H](OP(=O)([O-])[O-])[C@@H]3O)[C@@H](O)[C@H]2O)=C1
- 5-dehydro-D-gluconate (MNXM963; chebi:58143), C6H9O7, charge -1, SMILES O=C(CO)[C@@H](O)[C@H](O)[C@@H](O)C(=O)[O-]
EC numbers: 1.1.1; 1.1.1.-; 1.1.1.215 (gluconate 2-dehydrogenase)

The same reaction in each source database:
- BiGG DKGLCNR2y (2,5-diketo-D-gluconate reductase (NADPH)): 5-Dehydro-D-gluconate + Nicotinamide adenine dinucleotide phosphate = 2,5-diketo-D-gluconate + H+ + Nicotinamide adenine dinucleotide phosphate - reduced
- KEGG R08879 (5-dehydro-D-gluconate:NADP+ 2-oxidoreductase): 5-Dehydro-D-gluconate + NADP+ <=> 2,5-Didehydro-D-gluconate + NADPH + H+
- MetaCyc YIAE1-RXN (5-dehydro-D-gluconate 2-dehydrogenase): 5-dehydro-D-gluconate + NADP+ <= H+ + 2,5-didehydro-D-gluconate + NADPH
- Rhea 27634: 5-dehydro-D-gluconate + NADP(+) = 2,5-didehydro-D-gluconate + NADPH + H(+)
- ModelSEED rxn08347 (5-dehydro-D-gluconate:NADP+ 2-oxidoreductase; 2,5-diketo-D-gluconate reductase (NADPH); 5-dehydro-D-gluconate 2-dehydrogenase; R08879): NADPH + H+ + 2,5-diketo-D-gluconate = NADP + 5-Dehydrogluconate
- VMH DKGR: Nicotinamide adenine dinucleotide phosphate - reduced + h + 2,5-diketo-D-gluconate => Nicotinamide adenine dinucleotide phosphate + 5-Dehydro-D-gluconate
